# KCNJ6
Organism: Homo sapiens
Protein name: G protein-activated inward rectifier potassium channel 2

Ligands in cell-cell communication lists:
1. Sodium: listed by MEBOCOST, MetaLinksDB; metabolite channel; metabolite activation